Cd300a (MGI:MGI:2443411)
Organism: Mus musculus
Type: Gene Ontology causal activity model

Annotated activities:
- Cd300a acts causally upstream of or within serotonin secretion by mast cell (occurs in mast cell) [direct assay: PMID 12874256]
- Cd300a acts causally upstream of or within negative regulation of mast cell degranulation [direct assay: PMID 12874256]
- Cd300a acts causally upstream of or within negative regulation of serotonin secretion [direct assay: PMID 12874256]
- Cd300a acts causally upstream of or within receptor-mediated endocytosis [direct assay: PMID 12874256]
- Cd300a has phosphatase binding; input Inpp5d [physical interaction: PMID 12893283]
- Cd300a has phosphatase binding; input Ptpn11 [physical interaction: PMID 12893283]
- Cd300a has phosphatase binding; input Ptpn6 [physical interaction: PMID 12893283]
- Cd300a has protein binding; input Inpp5d [physical interaction: PMID 12874256]
Other statements:
- Cd300a (located in plasma membrane) [direct assay: PMID 12893283]